Curated chemical-gene interactions, Comparative Toxicogenomics Database
Organism: Danio rerio

The compound results in decreased expression of mRNA:
- slc5a5, thraa, thrab, tshr, ttr (PMID 23110413)
- thrb, tph2 (PMID 29421749)

The compound results in increased expression of mRNA:
- tg, trh (PMID 23110413)

Interactions in context:
- the compound inhibits the reaction [Triiodothyronine binds to THRB protein] (PMID 29409039)

Effects on cell and tissue processes:
- the compound results in decreased embryo development, in Embryo, Nonmammalian (PMID 26433919)
- [the compound results in decreased embryo development] which affects otic vesicle development, in Embryo, Nonmammalian (PMID 26433919)
- [the compound results in decreased embryo development] which results in decreased eye pigmentation, in Embryo, Nonmammalian (PMID 26433919)
- [the compound results in decreased embryo development] which results in decreased swim bladder inflation, in Embryo, Nonmammalian (PMID 26433919)
- THRB protein inhibits the reaction [the compound results in decreased embryo development], in Embryo, Nonmammalian (PMID 26433919)
- the compound results in decreased eye pigmentation, in Embryo, Nonmammalian, Eye (PMID 26433919)
- THRB protein inhibits the reaction [the compound results in decreased eye pigmentation], in Embryo, Nonmammalian, Eye (PMID 26433919)
- the compound results in decreased hypothalamus cell differentiation, in Embryo, Nonmammalian, Hypothalamus (PMID 29421749)
- [the compound results in decreased hypothalamus cell differentiation] which results in decreased abundance of Serotonin, in Embryo, Nonmammalian, Hypothalamus (PMID 29421749)
- the compound results in increased larval behavior, in Embryo, Nonmammalian (PMID 29421749)
- THRB mRNA inhibits the reaction [the compound results in increased larval behavior], in Embryo, Nonmammalian (PMID 29421749)
- the compound affects otic vesicle development, in Embryo, Nonmammalian (PMID 26433919)
- the compound affects pharynx development, in Embryo, Nonmammalian, Skeleton, Pharynx (PMID 26433919)
- the compound results in decreased pigmentation, in Embryo, Nonmammalian, Body Regions (PMID 26433919)
- THRB protein inhibits the reaction [the compound results in decreased pigmentation], in Embryo, Nonmammalian, Body Regions (PMID 26433919)
- the compound results in increased positive regulation of apoptotic DNA fragmentation, in Embryo, Nonmammalian, Brain (PMID 29421749)
- THRB mRNA inhibits the reaction [the compound results in increased positive regulation of apoptotic DNA fragmentation], in Embryo, Nonmammalian, Brain (PMID 29421749)
- the compound affects regulation of cartilage development, in Embryo, Nonmammalian, Head (PMID 26433919)
- the compound results in decreased swim bladder inflation, in Embryo, Nonmammalian (PMID 26433919)
- the compound affects thyroid hormone mediated signaling pathway, in Embryo, Nonmammalian (PMID 23110413)

Compound: 6-OH-BDE-47 (MeSH C580599)
